RBM8A
Type: protein
Organism: Homo sapiens
Identifier: Q9Y5S9
Protein name: RNA-binding protein 8A

Curated causal relations that act on it:
SRPK1 (SRSF protein kinase 1) down-regulates RBM8A by phosphorylation at Ser168 (GGRRRSRsPDRRRR), Ser166 (RRGGRRRsRSPDRRR).
  Evidence (PMID 16100109; Homo sapiens): We demonstrate that y14 is phosphorylated at its repeated arginine/serine (rs) dipeptides, likely by sr protein-specific kinases. Phosphorylation of y14 abolished its interaction with ejc components as well as factors that function downstream of the ejc.